Complex: AR-GATA2 complex
Species: Homo sapiens
Database: CORUM
Description: Significant binding of each of GATA2 to the AR binding regions was observed in ChIP assays in the absence of androgen while androgen did increase specific factor binding at specific sites.
Functions: nucleus; response to testosterone; positive regulation of DNA-templated transcription; cellular response to steroid hormone stimulus
Drugs: Using quantitative RT-PCR experiments in LNCaP cells, it was shown that (the non-FDA approved drug) dihydrotestosterone (DHT) increases the activity of the AR-GATA2 complex (PMID: 12750453).
Cell line: LNCaP cells
Purification: coimmunoprecipitation; chromatin immunoprecipitation assay
Reference: PMID 12750453

Subunits (2):
- AR (androgen receptor): Androgen receptor
- GATA2 (GATA binding protein 2): Endothelial transcription factor GATA-2
